hepatocyte growth factor activator
KEGG ortholog K09631
Symbol: HGFAC
EC: 3.4.21.-

Functional classification:
  KEGG Orthology (KO) > Brite Hierarchies > Protein families: metabolism > Peptidases and inhibitors
  Peptidases and inhibitors > Serine peptidases > Family S1: chymotrypsin family

Genes in model organisms:
  Homo sapiens (human): HGFAC
  Mus musculus (house mouse): Hgfac
  Rattus norvegicus (rat): Hgfac
  Danio rerio (zebrafish): hgfac

References:
  Ohki T et al. Identification of hepatocyte growth factor activator (Hgfac) gene as a target of HNF1alpha in mouse beta-cells. Biochem Biophys Res Commun 425:619-24 (2012) PMID:22877752
